Pathway figure: SARS-CoV-2 infection impairs the insulin/IGF signaling pathway in the lung, liver, adipose tissue, and pancreatic cells via IRF1
Paper: SARS-CoV-2 infection impairs the insulin/IGF signaling pathway in the lung, liver, adipose tissue, and pancreatic cells via IRF1. Jihoon Shin, et al. Metabolism. 2022 Aug;133:155236-155236. PMC9173833, F35
Possible Homo sapiens genes, matched automatically to the figure's text: IL6, IL13, TNF, IRF1

Caption: Figure
